Organism: Bos taurus
Type: enzyme
General function: Involved in angiotensin type II receptor activity

Associated metabolites
Angiotensin II

Protein: Angiotensin II receptor-associated protein (gene AGTRAP, UniProt Q17QI4, BMDBP02252)